Pathway figure: Autophagy modulation as a potential therapeutic target for diverse diseases
Paper: Autophagy modulation as a potential therapeutic target for diverse diseases. David C. Rubinsztein, et al. Nat Rev Drug Discov. ;11(9):709-730. PMC3518431, F1
Automatic matches of the figure's words to Homo sapiens gene names (unchecked): RAP2B, RHEB, ULK1, INSR, TFEB

Caption: Two major signalling pathways are depicted here: the pathway involving class I phosphoinositide 3-kinase (PI3K), protein kinase B (PKB) and mammalian target of rapamycin complex 1 (mTORC1), and a cyclical mTOR-independent pathway; the basic helix–loop–helix leucine zipper transcription factor EB (TFEB)-mediated pathway is also depicted. TFEB regulates the expression of the genes involved in the different stages of autophagy between autophagosome formation and cargo degradation (see ). In nutrient-rich medium, TFEB is phosphorylated by mTORC1 and is retained in the cytoplasm. In starved cells, TFEB is dephosphorylated and is translocated into the nucleus. TFEB is a potential target for drugs. Retaining TFEB in the cytoplasm would inhibit autophagy, as illustrated in the figure. By contrast, promoting the nuclear translocation of TFEB would stimulate autophagy. Activating the class I PI3K–PKB–mTORC1 pathway by growth factors and amino acids blocks autophagy by inhibiting the initiation of autophagosome formation by the UNC51-like kinase 1 (ULK1) complex. Glucose starvation increases the AMP/ATP ratio, which activates AMP-activated protein kinase (AMPK). This enzyme induces autophagy by inhibiting mTORC1 (via directly targeting elements of the complex) or by phosphorylating and activating tuberous sclerosis 2 (TSC2) in the TSC1–TSC2 complex. Recent data suggest that mTOR interacts with TFEB, as the two proteins are colocalized on lysosomal membranes. Phosphorylation of mTOR inhibits TFEB acivity, whereas ATP-competitive mTOR inhibitors enable TFEB dephosphorylation, thus allowing its nuclear translocation and activation. AMPK also phosphorylates and thus activates the ULK1 complex. Activators of AMPK (such as metformin) stimulate autophagy, as do inhibitors of mTORC1 (for example, rapamycin or rapalogues) and inhibitors of class I PI3Ks (for example, PI-103). Amino acids activate mTORC1 via RAG GTPases, and also via the vacuolar V-ATPase located in the lysosomal membrane. Inhibitors of V-ATPases, such as bafilomycin A1, block the maturation of autophagosomes. However, blocking V-ATPase also inhibits the amino-acid-dependent activation of mTORC1, which would have a stimulatory effect on autophagosome formation. Elevation of the intracellular levels of cyclic AMP (cAMP) by adenylyl cyclase downstream of G protein-coupled receptors blocks autophagy by activating the exchange protein directly activated by cAMP (EPAC), the small G protein RAP2B and phospholipase Cε (PLCε). Activation of PLCε results in the production of inositol-1,4,5-trisphosphate (Ins(1,4,5)P3) and, consequently, the release of Ca2+ from the endoplasmic reticulum via the Ins(1,4,5)P3 receptor (Ins(1,4,5)P3R). Influx of Ca2+ into the cytoplasm is also triggered by l-type Ca2+ channel agonists. Drugs acting at the various different steps of the cAMP–EPAC–PLCε– Ins(1,4,5)P3pathway regulate autophagy. Calpains activated by Ca2+ block autophagy by cleaving and constitutively activating Gsα proteins (also called Gαs), which increases cAMP levels. Thus, inhibitors of calpains would stimulate autophagy in this setting. The binding of B cell lymphoma 2 (BCL-2) to beclin 1 inhibits autophagy, and this effect can be counteracted by BCL-2 homology 3 (BH3) mimetics. DAG, diacylglycerol; IMPase, inositol monophosphatase; InsP, inositol monophosphate; Ins(1,4)P2, inositol-1,4-bisphosphate; PtdIns(4,5)P2, phosphatidylinositol-4,5-bisphosphate; RHEB, RAS homologue enriched in brain (GTP binding protein).
